Causal activity model. Organism: Danio rerio.

1. activity of cdk5rap3 [mutant phenotype: PMID 26475862]
   is causally upstream of dorsal/ventral axis specification [mutant phenotype: PMID 26475862]

2. activity of cdk5rap3 [genetic interaction, mutant phenotype: PMID 26475862]
   is causally upstream of or within step 3 (negative regulation of Wnt signaling pathway) [genetic interaction, mutant phenotype: PMID 26475862]

3. negative regulation of Wnt signaling pathway
   part of: dorsal/ventral axis specification [PMID 26475862]
Other statements:
- cdk5rap3
- dorsal/ventral axis specification
- molecular_function

Gene products: cdk5rap3

Model: ZDB-PUB-151019-7 cdk5rap3 and dorso-ventral pattern